PCIF1 (Homo sapiens): relations recorded in Comparative Toxicogenomics Database
This database curates links between chemicals and genes. Its gene-to-gene pairs are inferred by rule, often only because both genes are linked to the same chemical, so the cited papers may not show a direct effect.

PCIF1 has its expression controlled by NOG [PMID 27188386].
PCIF1 is affected by Arsenic [PMID 18414638]; Delta(9)-tetrahydrocannabinol [PMID 29691375]; FR900359 [PMID 37730182]; acrylamide [PMID 32763439]; atrazine [PMID 22378314]; caffeine [PMID 35688186]; cisplatin [PMID 27392435]; cobalt dichloride [PMID 19320972, 19376846]; coumarin [PMID 35688186]; cyclosporin A [PMID 25562108]; dicrotophos [PMID 28302478]; dorsomorphin [PMID 27188386]; ethyl methanesulfonate [PMID 23649840]; lead(0) [PMID 19921347]; methyl methanesulfonate [PMID 23649840]; urethane [PMID 28818685]; valproic acid [PMID 23179753, 24383497, 24935251, 25192806, 26272509, 27188386 and 1 more].